Curated chemical-gene interactions, Comparative Toxicogenomics Database
Organism: organism not stated

The compound results in decreased activity of protein:
- ACHE (PMID 21251949)

Compound: Dimethoate (MeSH D004117)
